A KEGG ortholog group

The ortholog described above: leucine-rich repeat-containing protein 23
KEGG ortholog K27856
Symbol: LRRC23

Genes in model organisms:
* Homo sapiens (human): LRRC23
